Abnormality of alpha-fetoprotein
KEGG disease H02807
Category: Hematologic disease

Alpha-fetoprotein (AFP) is a major plasma protein produced by the yolk sac and the liver during the fetal. Congenital AFP deficiency is a rare phenomenon. A few cases were studied, and mutations in the AFP gene have been reported. Congenital AFP deficiency is considered as a benign trait. It was suggested that AFP is not essential for embryonic development but is required for female fertility. AFP gene transcription declines rapidly after birth, and is barely detectable in normal adults. However, AFP expression is reactivated under specific conditions, such as pregnancy, congenital disorders, liver diseases, or specific malignancies. AFP is also found to be elevated in several non-malignant conditions including hereditary persistence of AFP (HPAFP). HPAFP is a rare benign autosomal dominant disorder.

Genes
AFP (alpha fetoprotein)

Subgroups
Alpha-fetoprotein deficiency
Hereditary persistence of alpha-fetoprotein (HPAFP)

Classification
Human diseases in ICD-11 classification > 21 Symptoms, signs or clinical findings, not elsewhere classified > Symptoms, signs or clinical findings of blood, blood-forming organs, or the immune system > Clinical findings in blood, blood-forming organs, or the immune system > MA19  Certain abnormalities of plasma proteins

Cross-references
ICD-11: MA19.1
MeSH: C566300
OMIM: 615969 615970

References
Petit FM et al. A new mutation in the AFP gene responsible for a total absence of alpha feto-protein on second trimester maternal serum screening for Down syndrome. Eur J Hum Genet 17:387-90 (2009) doi:10.1038/ejhg.2008.186
Sharony R et al. Congenital deficiency of alpha feto-protein. Eur J Hum Genet 12:871-4 (2004) doi:10.1038/sj.ejhg.5201246
Gabant P et al. Alpha-fetoprotein, the major fetal serum protein, is not essential for embryonic development but is required for female fertility. Proc Natl Acad Sci U S A 99:12865-70 (2002) doi:10.1073/pnas.202215399
Alj Y et al. Hereditary persistence of alpha-fetoprotein is due to both proximal and distal hepatocyte nuclear factor-1 site mutations. Gastroenterology 126:308-17 (2004) PMID:14699509 [HPAFP]
Li X and Alexander S. Hereditary persistence of alpha-fetoprotein. Pediatr Blood Cancer 52:403-5 (2009) PMID:18985745 [HPAFP]
